Sez6 (MGI:MGI:104745)
Organism: Mus musculus, Vertebrata
Type: Gene Ontology causal activity model

Annotated activities:
- Sez6 acts causally upstream of or within synapse maturation (occurs in cerebellum) [genetic interaction: PMID 16814779]
- Sez6 acts causally upstream of or within regulation of dendrite development [mutant phenotype: PMID 18031681]
- Sez6 acts causally upstream of or within adult locomotory behavior [genetic interaction: PMID 16814779]
- Sez6 acts causally upstream of or within negative regulation of dendrite development [direct assay: PMID 18031681]
- Sez6 acts causally upstream of or within excitatory postsynaptic potential (occurs in pyramidal neuron; occurs in baroreceptor) [mutant phenotype: PMID 18031681]
- Sez6 has no recorded molecular function [no data found: GO_REF:0000015]
- Sez6 acts causally upstream of or within cerebellar Purkinje cell layer development [genetic interaction: PMID 16814779]
- Sez6 acts causally upstream of or within activation of protein kinase C activity (occurs in cerebellum) [genetic interaction: PMID 16814779]
- Sez6 acts causally upstream of or within positive regulation of dendrite development [direct assay: PMID 18031681]
Other statements:
- Sez6 (located in apical dendrite (part of retina; part of amacrine cell)) [direct assay: PMID 18031681]
- Sez6 (located in dendritic shaft) [direct assay: PMID 18031681]
- Sez6 (located in dendritic spine) [direct assay: PMID 18031681]
- Sez6 (located in endoplasmic reticulum (part of cerebellum)) [direct assay: PMID 16814779]
- Sez6 (located in extracellular region) [direct assay: PMID 18031681]
- Sez6 (located in neuronal cell body (part of cerebellum)) [direct assay: PMID 16814779]
- Sez6 (located in perinuclear region of cytoplasm (part of amacrine cell; part of retina)) [direct assay: PMID 19662096]